Pathway figure: The mechanism proposed for GDP-d-mannose 4,6-dehydratase
Paper: Crystal structure of a tetrameric GDP-d-mannose 4,6-dehydratase from a bacterial GDP-d-rhamnose biosynthetic pathway. Nicole A. Webb, et al. Protein Sci. 2004 Feb;13(2):529-539. PMC2286695, F4
Automatic matches of the figure's words to Homo sapiens gene names (unchecked): B3GNT2, NEUROD1, TUBB4B, DECR1, KRT82, SCN5A

Caption: The mechanism proposed for GDP-d-mannose 4,6-dehydratase. The process can be divided into three steps: oxidation of GDP-d-mannose (A) to produce the 4-keto intermediate (B), dehydration into the 4-keto-5,6-ene intermediate (C), and, finally, reduction to yield GDP-4-keto-6-deoxy-d-mannose (D).
